mdaB
Escherichia coli K-12 MG1655, RegulonDB 14.5

Location: 3172530-3173111, forward strand
Promoter sequences: the transcription start is the capital letter

Genes in order:
1. mdaB (b3028): NADPH:quinone oxidoreductase MdaB

Transcription units:
- mdaB; activated by MarA, Rob, SoxS. Weak evidence, PMID 21097628.
